MNXR180368: RXN-2542

Reaction: S-adenosyl-L-homocysteine + 2,3-dimethyl-6-phytyl-1,4-benzoquinone = S-adenosyl-L-methionine + 2-methyl-6-phytyl-1,4-benzoquinone
Not balanced or not checked.
Compounds:
- S-adenosyl-L-homocysteine (MNXM1102167; chebi:57856), C14H20N6O5S, charge 0, SMILES NC1=NC=NC2=C1N=CN2[C@@H]1O[C@H](CSCC[C@H]([NH3+])C(=O)[O-])[C@@H](O)[C@H]1O
- 2,3-dimethyl-6-phytyl-1,4-benzoquinone (MNXM468645; seedM:cpd29943)
- S-adenosyl-L-methionine (MNXM1363767; chebi:59789), C15H23N6O5S, charge 1, SMILES C[S+](CC[C@H]([NH3+])C(=O)[O-])C[C@H]1O[C@@H](N2C=NC3=C2N=CN=C3N)[C@H](O)[C@@H]1O
- 2-methyl-6-phytyl-1,4-benzoquinone (MNXM480604; seedM:cpd29953)
EC numbers: 2.1.1.-

The same reaction in each source database:
- ModelSEED rxn33767 (RXN-2542; rxn1106_p): S-Adenosyl-L-methionine + 2-methyl-6-phytyl-1,4-benzoquinone = S-Adenosyl-homocysteine + H+ + 2,3-dimethyl-6-phytyl-1,4-benzoquinone
